# 1-phosphatidyl-1D-myo-inositol 3-phosphate
Type: small molecule
Organism: Homo sapiens
Identifier: CHEBI:17283

Curated causal relations that act on it:
- PIK3C3 (Phosphatidylinositol 3-kinase catalytic subunit type 3) up-regulates 1-phosphatidyl-1D-myo-inositol 3-phosphate (small molecule) by chemical modification.
  Evidence (PMID 8999962; Homo sapiens): Vps34p phosphorylates phosphatidylinositol (ptdins) at the 3?-Position of the inositol ring, but not ptdins.
- PAS complex (complex: VAC14, FIG4, PIKFYVE) down-regulates the quantity of 1-phosphatidyl-1D-myo-inositol 3-phosphate (small molecule) by chemical modification.
  Evidence (PMID 18950639; in vitro): PtdIns(3,5)P2 is synthesized from PtdIns(3)P through the action of mammalian PIKfyve or the yeast counterpart Fab1, both sole enzymes for PtdIns(3,5)P2 synthesis. PIKfyve and Fab1, in turn, are activated by the orthologous proteins, mammalian ArPIKfyve and yeast Vac14, to upregulate intracellular PtdIns(3,5)P2 production. PtdIns(3,5)P2 turnover is catalyzed, at least in part, by mammalian Sac3 or its yeast counterpart Fig4